MNXR169851: sesamin methylene transferase

Reaction: (6R)-5,10-methylenetetrahydrofolyl-(gamma-L-Glu)(n) + (+)-sesamin dicatechol = (6S)-5,6,7,8-tetrahydrofolyl-(gamma-L-Glu)(n) + (+)-sesamin monocatechol
Not balanced or not checked.
Compounds:
- (6R)-5,10-methylenetetrahydrofolyl-(gamma-L-Glu)(n) (MNXM1088856; rheaP:13257)
- (+)-sesamin dicatechol (MNXM169451; chebi:136543), C18H18O6, charge 0, SMILES OC1=CC=C([C@H]2OC[C@H]3[C@@H]2CO[C@@H]3C2=CC=C(O)C(O)=C2)C=C1O
- (6S)-5,6,7,8-tetrahydrofolyl-(gamma-L-Glu)(n) (MNXM1088934; rheaP:14738)
- (+)-sesamin monocatechol (MNXM169452; chebi:136542), C19H18O6, charge 0, SMILES OC1=CC=C([C@H]2OC[C@H]3[C@@H]2CO[C@@H]3C2=CC=C3OCOC3=C2)C=C1O
EC numbers: 2.1.5.1 (sesamin methylene transferase)

The same reaction in each source database:
- Rhea 52376: (+)-sesamin monocatechol + (6S)-5,6,7,8-tetrahydrofolyl-(gamma-L-Glu)(n) = (+)-sesamin dicatechol + (6R)-5,10-methylenetetrahydrofolyl-(gamma-L-Glu)(n)
